Reaction: Undecaprenyl-diphospho-N-acetylmuramoyl-(N-acetylglucosamine)-L-alanyl-D-isoglutaminyl-L-lysyl-(glycyl)-D-alanyl-D-alanine (MNXM1370449) + a tRNAGly (MNXM90340) = Undecaprenyl-diphospho-N-acetylmuramoyl-(N-acetylglucosamine)-L-alanyl-D-isoglutaminyl-L-lysyl-D-alanyl-D-alanine (MNXM1371525) + Glycyl-tRNA(Gly) (MNXM741181)
Not balanced or not checked.
Compounds:
- Undecaprenyl-diphospho-N-acetylmuramoyl-(N-acetylglucosamine)-L-alanyl-D-isoglutaminyl-L-lysyl-(glycyl)-D-alanyl-D-alanine (MNXM1370449; keggC:C17541), C96H160N10O26P2, charge 0, SMILES CC(=O)N[C@H]1[C@H](O[C@H]2[C@H](O[C@H](C)C(=O)N[C@@H](C)C(=O)N[C@H](CCC(=O)N[C@@H](CCCCNC(=O)CN)C(=O)N[C@H](C)C(=O)N[C@H](C)C(=O)O)C(N)=O)[C@@H](NC(C)=O)[C@@H](OP(=O)(O)OP(=O)(O)OC/C=C(/C)CC/C=C(/C)CC/C=C(/C)CC/C=C(/C)CC/C=C(/C)CC/C=C(/C)CC/C=C(/C)CC/C=C(/C)CC/C=C(\C)CC/C=C(\C)CCC=C(C)C)O[C@@H]2CO)O[C@H](CO)[C@@H](O)[C@@H]1O
- a tRNAGly (MNXM90340; metacycM:GLY-tRNAs), C28H34N11O21P3*, charge -3, SMILES [*]OP(=O)([O-])OC[C@H]1O[C@@H](N2C=CC(N)=NC2=O)[C@H](O)[C@@H]1OP(=O)([O-])OC[C@H]1O[C@@H](N2C=CC(N)=NC2=O)[C@H](O)[C@@H]1OP(=O)([O-])OC[C@H]1O[C@@H](N2C=NC3=C(N)N=CN=C32)[C@H](O)[C@@H]1O
- Undecaprenyl-diphospho-N-acetylmuramoyl-(N-acetylglucosamine)-L-alanyl-D-isoglutaminyl-L-lysyl-D-alanyl-D-alanine (MNXM1371525; keggC:C05894), C94H157N9O25P2, charge 0, SMILES CC(=O)N[C@H]1[C@H](O[C@H]2[C@H](O[C@H](C)C(=O)N[C@@H](C)C(=O)N[C@H](CCC(=O)N[C@@H](CCCCN)C(=O)N[C@H](C)C(=O)N[C@H](C)C(=O)O)C(N)=O)[C@@H](NC(C)=O)[C@@H](OP(=O)(O)OP(=O)(O)OC/C=C(/C)CC/C=C(/C)CC/C=C(/C)CC/C=C(/C)CC/C=C(/C)CC/C=C(/C)CC/C=C(/C)CC/C=C(/C)CC/C=C(\C)CC/C=C(\C)CCC=C(C)C)O[C@@H]2CO)O[C@H](CO)[C@@H](O)[C@@H]1O
- Glycyl-tRNA(Gly) (MNXM741181; keggC:C02412), C17H28NO17P2*3, charge 0, SMILES [*][C@@H]1O[C@H](COP(=O)(O)O[C@H]2[C@@H](O)[C@H]([*])O[C@@H]2COP(=O)(O)O[C@H]2[C@@H](O)[C@H]([*])O[C@@H]2CO)[C@@H](OC(=O)CN)[C@H]1O

The same reaction in each source database:
- KEGG: Glycyl-tRNA(Gly) + Undecaprenyl-diphospho-N-acetylmuramoyl-(N-acetylglucosamine)-L-alanyl-D-isoglutaminyl-L-lysyl-D-alanyl-D-alanine <=> tRNA(Gly) + Undecaprenyl-diphospho-N-acetylmuramoyl-(N-acetylglucosamine)-L-alanyl-D-isoglutaminyl-L-lysyl-(glycyl)-D-alanyl-D-alanine

Names: glycyl-tRNA:undecaprenyl-diphospho-N-acetylmuramoyl-(N-acetylglucosamine)-L-alanyl-D-isoglutaminyl-L-lysyl-D-alanyl-D-alanine N6-glycyltransferase; lipid II:glycine glycyltransferase
EC numbers: 2.3.2.16 (lipid II:glycine glycyltransferase)
Source identifiers: KEGG R08776
MetaNetX MNXR150410
